WDR89 (WD repeat domain 89)
Signalling relations curated in SPIKE. Organism: Homo sapiens.

- Interacts with: PHYHIP (Y2H) [PMID 16169070, 17145710]; POLR2M (IP) [PMID 16169070]; POLR3F (Y2H) [PMID 16169070, 17145710]